Reaction: 1,2-Diacyl-sn-glycerol(16:1(9Z)/20:4(5Z,8Z,11Z,14Z)) (MNXM1091528) + (9Z)-hexadecenoyl-CoA (MNXM1364251) = Triacylglycerol (16:1(9Z)/20:4(5Z,8Z,11Z,14Z)/16:1(9Z)) (MNXM1094200) + CoA (MNXM727276)
Not balanced or not checked.

The same reaction in each source database:
- BiGG: Coenzyme A + Triacylglycerol (16:1(9Z)/20:4(5Z,8Z,11Z,14Z)/16:1(9Z)) = Hexadecenoyl-CoA (n-C16:1CoA) + 1,2-Diacyl-sn-glycerol(16:1(9Z)/20:4(5Z,8Z,11Z,14Z))

Names: Acyl-CoA: diacylglycerol acyltransferase (16:1(9Z)/20:4(5Z,8Z,11Z,14Z)/16:1(9Z))

Source identifiers: BiGG ACOADAGAT_HDE_ARA_HDE_c
MetaNetX MNXR154267
